Reaction: NAD+ + L-Homoserine <-> NADH + H+ + L-Aspartate 4-semialdehyde (SABIO-RK)
Pathways: Biosynthesis of amino acids; Biosynthesis of secondary metabolites; Cysteine and methionine metabolism; Glycine, Serine and Threonine metabolism; Lysine biosynthesis; Lysine degradation; Metabolic pathways; Microbial metabolism in diverse environments
KEGG Reaction: R01773